RIPK1
Type: protein
Organism: Homo sapiens
Identifier: Q13546
Protein name: Receptor-interacting serine/threonine-protein kinase 1

Curated causal relations that act on it:
TRAF2 (TNF receptor-associated factor 2) up-regulates RIPK1.
  Evidence (PMID 10795740; Homo sapiens): We found that TNF-R1-mediated IKK activation requires both RIP and TRAF2 proteins. Although TRAF2 or RIP can be independently recruited to the TNF-R1 complex, neither one of them alone is capable of transducing the TNF signal that leads to IKK activation

FADD (FAS-associated death domain protein) up-regulates the activity of RIPK1 by binding.
  Evidence (PMID 21525013; Homo sapiens): Rip1 is required for the formation of a rip1/fadd/caspase-8 complex that drives caspase-8 activation, cleavage of bid into tbid, mitochondrial outer membrane permeabilization, full activation of caspase-3 and caspase-dependent apoptosis. Tweak induces assembly of a death-signaling complex containing rip1, fadd, and caspase-8
  Evidence (PMID 22890322; Homo sapiens): Rip1 is required for the formation of a rip1/fadd/caspase-8 complex that drives caspase-8 activation, cleavage of bid into tbid, mitochondrial outer membrane permeabilization, full activation of caspase-3 and caspase-dependent apoptosis. Tweak induces assembly of a death-signaling complex containing rip1, fadd, and caspase-8

FAS (Tumor necrosis factor receptor superfamily member 6) up-regulates the activity of RIPK1 by binding.
  Evidence (PMID 7538908; Mus musculus, NIH-3T3 cell): Fas associates with rip. Rip is a novel form of apoptosis-inducing protein

TICAM1 (TIR domain-containing adapter molecule 1) up-regulates the activity of RIPK1 by binding.
  Evidence (PMID 20404851; Homo sapiens): TRIF also recruits the adaptor RIP1 through the distinct RIP homotypic interaction motif. RIP1 undergoes K63-linked polyubiquitination after stimulation by TLR3 agonists, and this modification is required for NF-_B activation.

TRADD (Tumor necrosis factor receptor type 1-associated DEATH domain protein) up-regulates the activity of RIPK1 by binding.
  Evidence (PMID 8612133; Homo sapiens): We show that tradd interacts strongly with rip;rip is a serinethreonine kinase that is recruited by tradd to tnfr1 in a tnf-dependent process.

TRAF2 (TNF receptor-associated factor 2) up-regulates the activity of RIPK1 by binding.
  Evidence (PMID 21232017; Mus musculus, MEF cell, macrophage): Rip1 is known to directly interact with traf2

JAK1 (Tyrosine-protein kinase JAK1) up-regulates the activity of RIPK1 by phosphorylation at Tyr384 (KLQDEANyHLYGSRM).
  Evidence (PMID 36329033; Homo sapiens): In addition , our results suggest JAK1 could be recruited to TNF-RSC to modulate RIPK1 activity . In this study, we show that non-receptor tyrosine kinases JAK1 and SRC could phosphorylate RIPK1 on tyrosine 384 (Y384) in human RIPK1 (Y383 in mouse RIPK1), and serve as essential regulators of RIPK1 in the TNFR1 signaling pathway.

RIPK1 (Receptor-interacting serine/threonine-protein kinase 1) up-regulates the activity of RIPK1 by phosphorylation at Ser161 (IADLGLAsFKMWSKL), Ser20 (KSSDFLEsAELDSGG), Ser14 (LNVIKMKsSDFLESA), Ser15 (NVIKMKSsDFLESAE), Ser166 (LASFKMWsKLNNEEH).
  Evidence (PMID 18408713; in vitro): These data suggest that Ser14/15, Ser20, Ser161 and Ser166 represent autophosphorylation sites in vitro, detected in the RIP1 kinase assay (Fig. 1)

RIPK3 (Receptor-interacting serine/threonine-protein kinase 3) up-regulates the activity of RIPK1 by phosphorylation.
  Evidence (PMID 24535827; Homo sapiens): Collectively, TAK1 activates RIPK3, RIPK3 activates TAK1, and RIPK1 activates RIPK3 and facilitates interaction between TAK1 and RIPK3. RIPK1 kinase activity is required for RIPK3 phosphorylation, and reciprocally RIPK3 phosphorylates RIPK1.

BIRC2 (Baculoviral IAP repeat-containing protein 2) up-regulates the activity of RIPK1 by polyubiquitination.
  Evidence (PMID 21931591; Homo sapiens, HEK-293 cell): CIAP1/2 are direct E3 ligases conjugating diverse types of ubiquitin chains to receptor interacting proteins kinases 1 to 4 (RIP1-4).Together, our results demonstrate that depleting cIAP1/2 inhibits RIP1-4 mediated NF-kB activation without affecting RIP auto-phosphorylation.

BIRC3 (Baculoviral IAP repeat-containing protein 3) up-regulates the activity of RIPK1 by polyubiquitination.
  Evidence (PMID 21931591; Homo sapiens, HEK-293 cell): CIAP1/2 are direct E3 ligases conjugating diverse types of ubiquitin chains to receptor interacting proteins kinases 1 to 4 (RIP1-4).Together, our results demonstrate that depleting cIAP1/2 inhibits RIP1-4 mediated NF-kB activation without affecting RIP auto-phosphorylation.

BIRC2 (Baculoviral IAP repeat-containing protein 2) up-regulates the activity of RIPK1 by ubiquitination.
  Evidence (PMID 16603398; Homo sapiens): In this report, we show that ciap1 and ciap2 promote cancer cell survival by functioning as e3 ubiquitin ligases that maintain constitutive ubiquitination of the rip1 adaptor protein.
  Evidence (PMID 18621737; Homo sapiens, fibrosarcoma cell): c-IAPs are ubiquitin ligases capable of promoting polymerization of non-degradative Lys-63-linked polyubiquitin chains on the critical adapter in the canonical NF-_B signaling pathway, RIP1. c-IAPs are E3 ligases and RIP1 ubiquitination is critical for propagation of TNF_-induced NF-_B activation
  Evidence (PMID 18570872; Homo sapiens): CIAP1 and cIAP2 directly ubiquitinate RIP1 and induce constitutive RIP1 ubiquitination in cancer cells and demonstrate that constitutively ubiquitinated RIP1 associates with the prosurvival kinase TAK1. In this way RIP1 functions as a prosurvival scaffold molecule instead of a proapoptotic adaptor protein

BIRC3 (Baculoviral IAP repeat-containing protein 3) up-regulates the activity of RIPK1 by ubiquitination at Lys377 (NEPSLQSkLQDEANY).
  Evidence (PMID 18621737; Homo sapiens): In this report, we show that ciap1 and ciap2 promote cancer cell survival by functioning as e3 ubiquitin ligases that maintain constitutive ubiquitination of the rip1 adaptor protein.
  Evidence (PMID 18570872; Homo sapiens): In this report, we show that ciap1 and ciap2 promote cancer cell survival by functioning as e3 ubiquitin ligases that maintain constitutive ubiquitination of the rip1 adaptor protein.
  Evidence (PMID 16603398; Homo sapiens): In this report, we show that ciap1 and ciap2 promote cancer cell survival by functioning as e3 ubiquitin ligases that maintain constitutive ubiquitination of the rip1 adaptor protein.

TRAF2 (TNF receptor-associated factor 2) up-regulates the activity of RIPK1 by ubiquitination at Lys377 (NEPSLQSkLQDEANY).
  Evidence (PMID 15175328; Mus musculus, MEF cell): Taken together, these data suggest that Traf2 may be the E3 ubiquitin ligase that initiates TNF-α signaling, potentially by ubiquitinating Rip1. In the absence of Traf2, TNF-alpha-induced ubiquitination of Rip1 is impaired, suggesting that Traf2 may be the E3 ubiquitin ligase responsible for the TNF-alpha-dependent, ubiquitination of Rip1. Finally, recruitment of the ubiquitinated Tak1 complex is dependent on the presence of Rip1, suggesting that Rip1 ubiquitination rather than its phosphorylation is critical in signaling.
  Evidence (PMID 18621737; Homo sapiens): Following binding to tradd, traf2 was thought to mediate non-degradative lys-63-linked polyubiquitination of rip1 via its ring e3 ligase domain. Rip1 is known to directly interact with traf2.
  Evidence (PMID 21232017; Mus musculus, MEF cell, macrophage): Following binding to tradd, traf2 was thought to mediate non-degradative lys-63-linked polyubiquitination of rip1 via its ring e3 ligase domain. Rip1 is known to directly interact with traf2.
  Evidence (PMID 9712898; Homo sapiens): Following binding to tradd, traf2 was thought to mediate non-degradative lys-63-linked polyubiquitination of rip1 via its ring e3 ligase domain. Rip1 is known to directly interact with traf2.
  Evidence (PMID 8702708; Homo sapiens, HEK-293 cell): Following binding to tradd, traf2 was thought to mediate non-degradative lys-63-linked polyubiquitination of rip1 via its ring e3 ligase domain. Rip1 is known to directly interact with traf2.

5-(1H-indol-3-ylmethyl)-3-methyl-2-sulfanylidene-4-imidazolidinone (chemical) down-regulates RIPK1 by chemical inhibition.
  Evidence (PMID 19524513; Homo sapiens): The interaction between rip1 and rip3 is abolished by the rip1 kinase inhibitor necrostatin-1.

ponatinib (chemical) down-regulates the activity of RIPK1 by chemical inhibition.
  Evidence (PMID 25801024; Homo sapiens): Discovery of ponatinib as the first-in-class dual inhibitor of RIPK1 and RIPK3

CASP8 (Caspase-8) down-regulates the activity of RIPK1 by cleavage at Asp324 (RMQSLQLdCVAVPSS).
  Evidence (PMID 10521396; Homo sapiens, HEK-293 cell, MCF-7 cell, HeLa cell): These results suggested that the aspartic acid at position 324 is the cleavage site of ripk1. In this study we found that receptor-interacting protein (ripk1) is cleaved by casp8 when cells undergo tnf-induced apoptosis. The cleavage of ripk1 abolished its nf-kb inducing ability.

Caspase 8 complex (complex: CASP8) down-regulates the activity of RIPK1 by cleavage at Asp324 (RMQSLQLdCVAVPSS).
  Evidence (PMID 10521396; Homo sapiens, HEK-293 cell, MCF-7 cell, HeLa cell): These results suggested that the aspartic acid at position 324 is the cleavage site of ripk1. In this study we found that receptor-interacting protein (ripk1) is cleaved by casp8 when cells undergo tnf-induced apoptosis. The cleavage of ripk1 abolished its nf-kb inducing ability.

OTUD7A (OTU domain-containing protein 7A) down-regulates the activity of RIPK1 by deubiquitination.
  Evidence (PMID 18178551; Homo sapiens, HEK-293 cell): NF-kappaB Suppression by the Deubiquitinating Enzyme Cezanne Our study provides several lines of evidence to suggest that Cezanne suppresses TNFR signaling to NF-κB by targeting RIP1 for deubiquitination.

OTUD7B (OTU domain-containing protein 7B) down-regulates the activity of RIPK1 by deubiquitination.
  Evidence (PMID 18178551; Homo sapiens, HEK-293 cell): NF-kappaB Suppression by the Deubiquitinating Enzyme Cezanne Our study provides several lines of evidence to suggest that Cezanne suppresses TNFR signaling to NF-κB by targeting RIP1 for deubiquitination.

CHUK (Inhibitor of nuclear factor kappa-B kinase subunit alpha) down-regulates the activity of RIPK1 by phosphorylation.
  Evidence (PMID 26516792; Homo sapiens): Indeed, IKKa and IKKb may directly repress RIPK1 kinase activity by addition of an inhibitory phosphate group on RIPK1. Mass spectrometry analysis of kinase assays performed with recombinant proteins allowed us to identify Ser166, Ser331, and Ser416 as highly conserved RIPK1 residues phosphorylated by IKKa and IKKb.

TBK1 (Serine/threonine-protein kinase TBK1) down-regulates the activity of RIPK1 by phosphorylation at Thr189 (TAKKNGGtLYYMAPE).
  Evidence (PMID 30146158; Homo sapiens): Our data clearly indicate that TBK1 can directly phosphorylate RIPK1 at T189. TBK1 inhibits RIPK1 by direct phosphorylation.

BIRC2 (Baculoviral IAP repeat-containing protein 2) destabilizes RIPK1 by polyubiquitination.
  Evidence (PMID 18570872; Homo sapiens, MDA-MB-231 cell): In this report, we show that cIAP1 and cIAP2 promote cancer cell survival by functioning as E3 ubiquitin ligases that maintain constitutive ubiquitination of the RIP1 adaptor protein. We demonstrate that AEG40730, a compound modeled on BIR-binding tetrapeptides, binds to cIAP1 and cIAP2, facilitates their autoubiquitination and proteosomal degradation, and causes a dramatic reduction in RIP1 ubiquitination. We show that cIAP1 and cIAP2 directly ubiquitinate RIP1 and induce constitutive RIP1 ubiquitination in cancer cells and demonstrate that constitutively ubiquitinated RIP1 associates with the prosurvival kinase TAK1.

BIRC3 (Baculoviral IAP repeat-containing protein 3) destabilizes RIPK1 by polyubiquitination.
  Evidence (PMID 18570872; Homo sapiens, MDA-MB-231 cell): In this report, we show that cIAP1 and cIAP2 promote cancer cell survival by functioning as E3 ubiquitin ligases that maintain constitutive ubiquitination of the RIP1 adaptor protein. We demonstrate that AEG40730, a compound modeled on BIR-binding tetrapeptides, binds to cIAP1 and cIAP2, facilitates their autoubiquitination and proteosomal degradation, and causes a dramatic reduction in RIP1 ubiquitination. We show that cIAP1 and cIAP2 directly ubiquitinate RIP1 and induce constitutive RIP1 ubiquitination in cancer cells and demonstrate that constitutively ubiquitinated RIP1 associates with the prosurvival kinase TAK1.

MIB2 (E3 ubiquitin-protein ligase MIB2) down-regulates the activity of RIPK1 by polyubiquitination at Lys377 (NEPSLQSkLQDEANY), Lys634 (KVYQMLQkWVMREGI).
  Evidence (PMID 29642005; Homo sapiens, MDA-MB-231 cell): Here, we show that the E3 ubiquitin ligase Mind Bomb-2 (MIB2) regulates TNF-induced cell death by inactivating RIPK1 via inhibitory ubiquitylation. We find that MIB2 represses the cytotoxic potential of RIPK1 by ubiquitylating lysine residues in the C-terminal portion of RIPK1. Our data suggest that ubiquitin conjugation of RIPK1 interferes with RIPK1 oligomerization and RIPK1-FADD association. MIB2 Ubiquitylates RIPK1 at Lysines K377 and K634

MIB2 (E3 ubiquitin-protein ligase MIB2) destabilizes RIPK1 by ubiquitination at Lys377 (NEPSLQSkLQDEANY).
  Evidence (PMID 29642005; Homo sapiens): These data suggest that after binding, MIB2 inhibits RIPK1 through a mechanism that is dependent on the E3 ligase activity of MIB2. Whereas MIB2 readily ubiquitylated wild-type RIPK1, mutating K377 to R significantly reduced MIB2 mediated ubiquitylation of RIPK1 (XREF_SUPPLEMENTARY A).

RFFL (E3 ubiquitin-protein ligase rififylin) destabilizes RIPK1 by ubiquitination.
  Evidence (PMID 18450452; Homo sapiens, HEK-293 cell): We report that CARP-2, a RING domain-containing ubiquitin protein ligase (E3), is a negative regulator of TNF-induced NF-kappaB activation. By virtue of its phospholipid-binding FYVE domain, CARP-2 localized to endocytic vesicles, where it interacted with internalized TNF-receptor complex, resulting in RIP ubiquitination and degradation.

RNF216 (E3 ubiquitin-protein ligase RNF216) destabilizes RIPK1 by ubiquitination.
  Evidence (PMID 16968706; Homo sapiens, HEK-293 cell): Triad3A promotes proteolytic degradation of adapter proteins. Triad3A promotes down-regulation of TIRAP, TRIF, and RIP1 proteins.

TNFAIP3 (Tumor necrosis factor alpha-induced protein 3) down-regulates the quantity of RIPK1 by ubiquitination.
  Evidence (PMID 15258597; Homo sapiens): The amino-terminal domain of A20, which is a de-ubiquitinating (DUB) enzyme of the OTU (ovarian tumour) family, removes lysine-63 (K63)-linked ubiquitin chains from receptor interacting protein (RIP), an essential mediator of the proximal TNF receptor 1 (TNFR1) signalling complex. The carboxy-terminal domain of A20, composed of seven C2/C2 zinc fingers, then functions as a ubiquitin ligase by polyubiquitinating RIP with K48-linked ubiquitin chains, thereby targeting RIP for proteasomal degradation.
  Evidence (PMID 15258597; Homo sapiens): A20The carboxy-terminal domain of A20, composed of seven C2/C2 zinc fingers, then functions as a ubiquitin ligase by polyubiquitinating RIP with K48-linked ubiquitin chains, thereby targeting RIP for proteasomal degradation.